Caption: Models for the molecular mechanisms of local KIF17 degradation and synthesis. (A) Model for the molecular mechanism of local KIF17 degradation. (A1) KIF17 unloads NR2B in response to Ca2+ influx through NMDAR activation. (A2) KIF17 is polyubiquitinated in an activity-dependent manner. (A3) The proteasome proteolyzes polyubiquitinated KIF17. (B) Model for the molecular mechanism of local KIF17 synthesis. (B1) PAIP2A is degraded by calpain in the NMDAR-mediated pathway, leading to augmented binding of poly(A)-binding protein (PABP) to Kif17 mRNA. (B2) PABP binding to Kif17 mRNA facilitates translation initiation. (B3) Kif17 mRNA is locally translated at the dendritic shaft. (B4) Newly synthesized KIF17 participates in cargo transport along microtubules, suggesting the regulation of local deposition of NR2B along a dendritic shaft that is crucial for cognitive flexibility.
Paper: An activity-dependent local transport regulation via degradation and synthesis of KIF17 underlying cognitive flexibility. Suguru Iwata, et al. Sci Adv. 2020 Dec;6(51):eabc8355. PMC7744090, F9
Pathway figure: An activity-dependent local transport regulation via degradation and synthesis of KIF17 underlying cognitive flexibility
